Left side:
- 7-chloroindole-3-pyruvate imine dimer [3,4-bis(7-chloroindol-3-yl)-2,5-diiminiohexanedioate]: CHEBI:133929; formula C22H16Cl2N4O4, charge 0; SMILES [NH2+]=C(C(=O)[O-])C(c1c[nH]c2c(Cl)cccc12)C(C(=[NH2+])C(=O)[O-])c1c[nH]c2c(Cl)cccc12
Right side:
- dichlorochromopyrrolate: CHEBI:59198; formula C22H11Cl2N3O4, charge -2; SMILES O=C([O-])c1[nH]c(C(=O)[O-])c(-c2c[nH]c3c(Cl)cccc23)c1-c1c[nH]c2c(Cl)cccc12
- NH4(+) [ammonium]: CHEBI:28938; formula H4N, charge 1; SMILES [NH4+]
- H(+) [hydron]: CHEBI:15378; formula H, charge 1; SMILES [H+]
Reaction SMILES (left to right): [NH2+]=C(C(=O)[O-])C(C1=CNC2=C(Cl)C=CC=C12)C(C(=[NH2+])C(=O)[O-])C1=CNC2=C1C=CC=C2Cl>>O=C([O-])C1=C(/C2=C/NC3=C(Cl)C=CC=C32)C(/C2=C/NC3=C(Cl)C=CC=C32)=C(C(=O)[O-])N1.[H][N+]([H])([H])[H].[H+]
Status: preliminary, chemically balanced.

Literature: PMID:25837855, PMID:16313168, PMID:17176066, PMID:16417354

These participants make up RHEA:51032: 7-chloroindole-3-pyruvate imine dimer = dichlorochromopyrrolate + NH4(+) + H(+)
Comment: Spontaneous reaction. RHEA:51032 part of RHEA:27393 The compound 7-chloroindole-3-pyruvate imine dimer has not been definitely verified
